Equation: 5-carboxymethylaminomethyluridine(34) in tRNA(Leu) + S-adenosyl-L-methionine = 5-carboxymethylaminomethyl-2'-O-methyluridine(34) in tRNA(Leu) + S-adenosyl-L-homocysteine + H(+)
Left side:
- 5-carboxymethylaminomethyluridine(34) in tRNA(Leu): GENERIC:10333; reactive part 5-carboxymethylaminomethyluridine 5'-phosphate residue (CHEBI:74508, position 34)
- S-adenosyl-L-methionine [S-adenosyl-L-methionine zwitterion]: CHEBI:59789; formula C15H23N6O5S, charge 1; SMILES C[S+](CC[C@H]([NH3+])C(=O)[O-])C[C@H]1O[C@@H](n2cnc3c(N)ncnc32)[C@H](O)[C@@H]1O
Right side:
- 5-carboxymethylaminomethyl-2'-O-methyluridine(34) in tRNA(Leu): GENERIC:10334; reactive part 5-carboxymethylaminomethyl-2'-O-uridine 5'-phosphate residue (CHEBI:74511, position 34)
- S-adenosyl-L-homocysteine [S-adenosyl-L-homocysteine zwitterion]: CHEBI:57856; formula C14H20N6O5S, charge 0; SMILES Nc1ncnc2c1ncn2[C@@H]1O[C@H](CSCC[C@H]([NH3+])C(=O)[O-])[C@@H](O)[C@H]1O
- H(+) [hydron]: CHEBI:15378; formula H, charge 1; SMILES [H+]
Reaction SMILES (left to right): *O[C@H]1[C@@H](O)[C@H](N2C=C(C[NH2+]CC(=O)[O-])C(=O)NC2=O)O[C@@H]1COP(*)(=O)[O-].C[S+](CC[C@H]([NH3+])C(=O)[O-])C[C@H]1O[C@@H](N2C=NC3=C2N=CN=C3N)[C@H](O)[C@@H]1O>>*O[C@H]1[C@@H](OC)[C@H](N2C=C(C[NH2+]CC(=O)[O-])C(=O)NC2=O)O[C@@H]1COP(*)(=O)[O-].NC1=NC=NC2=C1N=CN2[C@@H]1O[C@H](CSCC[C@H]([NH3+])C(=O)[O-])[C@@H](O)[C@H]1O.[H+]
Status: approved, chemically balanced.

Enzymes curated in Swiss-Prot (26 proteins, 26 organisms):
- Bacillus subtilis (strain 168): cspR (O31590; physiological direction left-to-right; experimental; PMID:40794868)
- Escherichia coli (strain K12): trmL (P0AGJ7; physiological direction left-to-right; experimental; PMID:20855540, PMID:23804755, PMID:26106808)
- Acidovorax sp. (strain JS42): trmL (A1WBM9; physiological direction left-to-right; by sequence model)
- Aeromonas hydrophila subsp. hydrophila (strain ATCC 7966 / DSM 30187 / BCRC 13018 / CCUG 14551 / JCM 1027 / KCTC 2358 / NCIMB 9240 / NCTC 8049): trmL (A0KEQ6; physiological direction left-to-right; by sequence model)
- Ancylobacter novellus (strain ATCC 8093 / DSM 506 / JCM 20403 / CCM 1077 / IAM 12100 / NBRC 12443 / NCIMB 10456) (Starkeya novella): trmL (D7A3L6; physiological direction left-to-right; by sequence model)
- Beijerinckia indica subsp. indica (strain ATCC 9039 / DSM 1715 / NCIMB 8712): trmL (B2IBT9; physiological direction left-to-right; by sequence model)
- Burkholderia ambifaria (strain ATCC BAA-244 / DSM 16087 / CCUG 44356 / LMG 19182 / AMMD) (Burkholderia cepacia (strain AMMD)): trmL (Q0BBL1; physiological direction left-to-right; by sequence model)
- Burkholderia cenocepacia (strain HI2424): trmL (A0KAS4; physiological direction left-to-right; by sequence model)
- Burkholderia pseudomallei (strain 1106a): trmL (A3NR15; physiological direction left-to-right; by sequence model)
- Escherichia coli O6:H1 (strain CFT073 / ATCC 700928 / UPEC): trmL (P0AGJ8; physiological direction left-to-right; by sequence model)
- Geobacillus stearothermophilus (Bacillus stearothermophilus): (P32813; physiological direction left-to-right; by sequence model)
- Haemophilus influenzae (strain ATCC 51907 / DSM 11121 / KW20 / Rd): trmL (P44868; physiological direction left-to-right; by sequence model)
- Lactobacillus gasseri (strain ATCC 33323 / DSM 20243 / BCRC 14619 / CIP 102991 / JCM 1131 / KCTC 3163 / NCIMB 11718 / NCTC 13722 / AM63): LGAS_1346 (Q042B4; physiological direction left-to-right; by sequence model)
- Lactococcus lactis subsp. cremoris (strain MG1363): llmg_1343 (A2RKW7; physiological direction left-to-right; by sequence model)
- Listeria innocua serovar 6a (strain ATCC BAA-680 / CLIP 11262): lin0934 (P69001; physiological direction left-to-right; by sequence model)
- Listeria monocytogenes serotype 4b (strain F2365): LMOf2365_0956 (Q721N0; physiological direction left-to-right; by sequence model)
- Methylovorus glucosotrophus (strain SIP3-4): trmL (C6X9I5; physiological direction left-to-right; by sequence model)
- Mycoplasmoides genitalium (strain ATCC 33530 / DSM 19775 / NCTC 10195 / G37) (Mycoplasma genitalium): MG346 (P47588; physiological direction left-to-right; by sequence model)
- Mycoplasmoides pneumoniae (strain ATCC 29342 / M129 / Subtype 1) (Mycoplasma pneumoniae): MPN_521 (P75257; physiological direction left-to-right; by sequence model)
- Photorhabdus asymbiotica subsp. asymbiotica (strain ATCC 43949 / 3105-77) (Xenorhabdus luminescens (strain 2)): trmL (C7BSD3; physiological direction left-to-right; by sequence model)
- Polaromonas sp. (strain JS666 / ATCC BAA-500): trmL (Q12E50; physiological direction left-to-right; by sequence model)
- Saccharophagus degradans (strain 2-40 / ATCC 43961 / DSM 17024): trmL (Q21LN7; physiological direction left-to-right; by sequence model)
- Shewanella piezotolerans (strain WP3 / JCM 13877): trmL (B8CHC9; physiological direction left-to-right; by sequence model)
- Streptococcus pyogenes serotype M28 (strain MGAS6180): M28_Spy0301 (Q48V41; physiological direction left-to-right; by sequence model)
- Synechocystis sp. (strain ATCC 27184 / PCC 6803 / Kazusa): slr0992 (P74516; physiological direction left-to-right; by sequence model)
- Yersinia pestis: trmL (Q74Y93; physiological direction left-to-right; by sequence model)

Literature: PMID:20855540

Enzyme classification: EC 2.1.1.207, tRNA (cytidine(34)-2'-O)-methyltransferase
Gene Ontology function: GO:0141102 tRNA (5-carboxymethylaminomethyluridine(34)-2'-O-ribose)-methyltransferase activity
Cross-references: EcoCyc RXN-11865; MetaCyc RXN-11865
Rhea entry RHEA:43088.
